A lipid-related gene of Saccharomyces cerevisiae S288c (LIPID MAPS Proteome Database).

EC Number: 1.-.-.-
Similarity: Belongs to the aldo/keto reductase family. {ECO:0000305}.
GO function: alditol:NADP+ 1-oxidoreductase activity (IDA); aldo-keto reductase (NADP) activity (IDA)
GO process: arabinose catabolic process (IDA); cellular response to oxidative stress (IGI); D-xylose catabolic process (IMP)
Domains: Aldo/keto reductase; Aldo/keto reductase subgroup; Aldo/keto reductase, conserved site; NADP-dependent oxidoreductase domain

Name of this entry: YJR096W, aldo-keto reductase superfamily protein (Saccharomyces cerevisiae S288c).